Phosphorylation of DEPTOR by MAPK3/ERK1 promotes DEPTOR deubiquitination by USP7 and enhanced protein stability (Human).
GO-CAM causal activity model. Organism: Homo sapiens.
Gene products: AMBRA1, ATG14, BECN1, DEPTOR, MAPK3, MTOR, ULK1, USP7

Steps, upstream to downstream:
1. protein serine/threonine kinase activity, enabled by MAPK3 [PMID 35216969]
   input: DEPTOR [PMID 35216969]
   part of: negative regulation of TORC1 signaling [PMID 35216969]
   provides input for step 2 (USP7 cysteine-type deubiquitinase activity) [PMID 35216969]
2. cysteine-type deubiquitinase activity, enabled by USP7 [PMID 35216969]
   input: DEPTOR [PMID 35216969]
   part of: protein stabilization (part of negative regulation of TORC1 signaling) [PMID 35216969]
   directly positively regulates (+) step 3 (DEPTOR protein serine/threonine kinase inhibitor activity) [PMID 35216969]
3. protein serine/threonine kinase inhibitor activity, enabled by DEPTOR [PMID 22017875, PMID 22017876]
   input: MTOR [PMID 22017875]
   occurs in: lysosomal membrane [PMID 25936805]
   part of: positive regulation of autophagy (part of negative regulation of TORC1 signaling) [PMID 22017875, PMID 22017876]
   directly negatively regulates (-) step 4 (MTOR protein serine/threonine kinase activity) [PMID 22017875, PMID 22017876]
4. protein serine/threonine kinase activity, enabled by MTOR [PMID 12087098, PMID 29750193]
   input: ULK1 [PMID 32561715]
   occurs in: lysosomal membrane [PMID 30956113]
   part of: TORC1 signaling (part of negative regulation of autophagy (part of cellular response to nutrient levels)) [PMID 12087098]
   directly negatively regulates (-) step 5 (ULK1 protein serine/threonine kinase activity) [PMID 12087098, PMID 29750193]
5. protein serine/threonine kinase activity, enabled by ULK1 [PMID 25891078]
   input: ATG14 [PMID 27046250]; AMBRA1 [PMID 20921139]; BECN1 [PMID 23685627]
   occurs in: omegasome membrane [PMID 22885598]
   part of: autophagosome assembly [PMID 28890335]